SNORD115-34 (Homo sapiens): relations recorded in Comparative Toxicogenomics Database

SNORD115-34 is affected by aflatoxin B1 [PMID 27153756].